23S rRNA (adenine(2503)-C(2))-methyltransferase
Rhea reaction RHEA:42916 (part 2 of 3)

- Escherichia coli O17:K52:H18 (strain UMN026 / ExPEC): rlmN, Dual-specificity RNA methyltransferase RlmN (B7N6A5; by sequence model)
- Escherichia coli O1:K1 / APEC: rlmN, Dual-specificity RNA methyltransferase RlmN (A1AE55; by sequence model)
- Escherichia coli O45:K1 (strain S88 / ExPEC): rlmN, Dual-specificity RNA methyltransferase RlmN (B7MI02; by sequence model)
- Escherichia coli O6:H1 (strain CFT073 / ATCC 700928 / UPEC): rlmN, Dual-specificity RNA methyltransferase RlmN (Q8FF55; by sequence model)
- Escherichia coli O6:K15:H31 (strain 536 / UPEC): rlmN, Dual-specificity RNA methyltransferase RlmN (Q0TEW8; by sequence model)
- Escherichia coli O7:K1 (strain IAI39 / ExPEC): rlmN, Dual-specificity RNA methyltransferase RlmN (B7NRG7; by sequence model)
- Escherichia coli O8 (strain IAI1): rlmN, Dual-specificity RNA methyltransferase RlmN (B7M7M1; by sequence model)
- Escherichia coli O81 (strain ED1a): rlmN, Dual-specificity RNA methyltransferase RlmN (B7N304; by sequence model)
- Escherichia coli O9:H4 (strain HS): rlmN, Dual-specificity RNA methyltransferase RlmN (A8A323; by sequence model)
- Escherichia fergusonii (strain ATCC 35469 / DSM 13698 / CCUG 18766 / IAM 14443 / JCM 21226 / LMG 7866 / NBRC 102419 / NCTC 12128 / CDC 0568-73): rlmN, Dual-specificity RNA methyltransferase RlmN (B7LKC1; by sequence model)
- Exiguobacterium artemiae (strain DSM 17290 / CCUG 55495 / CIP 109462 / JCM 13490 / 255-15) (Exiguobacterium sibiricum): rlmN, Probable dual-specificity RNA methyltransferase RlmN (B1YG36; by sequence model)
- Fervidobacterium nodosum (strain ATCC 35602 / DSM 5306 / Rt17-B1): rlmN, Probable dual-specificity RNA methyltransferase RlmN (A7HNQ1; by sequence model)
- Finegoldia magna (strain ATCC 29328 / DSM 20472 / WAL 2508) (Peptostreptococcus magnus): rlmN, Probable dual-specificity RNA methyltransferase RlmN (B0S143; by sequence model)
- Flavobacterium johnsoniae (strain ATCC 17061 / DSM 2064 / JCM 8514 / BCRC 14874 / CCUG 350202 / NBRC 14942 / NCIMB 11054 / UW101) (Cytophaga johnsonae): rlmN, Probable dual-specificity RNA methyltransferase RlmN (A5FJ06; by sequence model)
- Flavobacterium psychrophilum (strain ATCC 49511 / DSM 21280 / CIP 103535 / JIP02/86): rlmN, Probable dual-specificity RNA methyltransferase RlmN (A6H1B8; by sequence model)
- Francisella philomiragia subsp. philomiragia (strain ATCC 25017 / CCUG 19701 / FSC 153 / O#319-036): rlmN, Dual-specificity RNA methyltransferase RlmN (B0U083; by sequence model)
- Francisella tularensis subsp. holarctica (strain FTNF002-00 / FTA): rlmN, Dual-specificity RNA methyltransferase RlmN (A7NC58; by sequence model)
- Francisella tularensis subsp. holarctica (strain LVS): rlmN, Dual-specificity RNA methyltransferase RlmN (Q2A3H3; by sequence model)
- Francisella tularensis subsp. holarctica (strain OSU18): rlmN, Dual-specificity RNA methyltransferase RlmN (Q0BLY6; by sequence model)
- Francisella tularensis subsp. mediasiatica (strain FSC147): rlmN, Dual-specificity RNA methyltransferase RlmN (B2SGH6; by sequence model)
- Francisella tularensis subsp. novicida (strain ATCC 15482 / CCUG 33449 / U112): rlmN, Dual-specificity RNA methyltransferase RlmN (A0Q6H0; by sequence model)
- Francisella tularensis subsp. tularensis (strain FSC 198): rlmN, Dual-specificity RNA methyltransferase RlmN (Q14HF5; by sequence model)
- Francisella tularensis subsp. tularensis (strain SCHU S4 / Schu 4): rlmN, Dual-specificity RNA methyltransferase RlmN (Q5NG03; by sequence model)
- Francisella tularensis subsp. tularensis (strain WY96-3418): rlmN, Dual-specificity RNA methyltransferase RlmN (A4IY03; by sequence model)
- Frankia alni (strain DSM 45986 / CECT 9034 / ACN14a): rlmN, Probable dual-specificity RNA methyltransferase RlmN (Q0RDQ8; by sequence model)
- Frankia casuarinae (strain DSM 45818 / CECT 9043 / HFP020203 / CcI3): rlmN, Probable dual-specificity RNA methyltransferase RlmN (Q2J713; by sequence model)
- Fusobacterium nucleatum subsp. nucleatum (strain ATCC 25586 / DSM 15643 / BCRC 10681 / CIP 101130 / JCM 8532 / KCTC 2640 / LMG 13131 / VPI 4355): rlmN, Probable dual-specificity RNA methyltransferase RlmN (Q8RFZ9; by sequence model)
- Gemmatimonas aurantiaca (strain DSM 14586 / JCM 11422 / NBRC 100505 / T-27): rlmN, Probable dual-specificity RNA methyltransferase RlmN (C1A949; by sequence model)
- Geobacillus kaustophilus (strain HTA426): rlmN, Probable dual-specificity RNA methyltransferase RlmN (Q5L0S1; by sequence model)
- Geobacillus thermodenitrificans (strain NG80-2): rlmN, Probable dual-specificity RNA methyltransferase RlmN (A4IM49; by sequence model)
- Geobacter metallireducens (strain ATCC 53774 / DSM 7210 / GS-15): rlmN, Dual-specificity RNA methyltransferase RlmN (Q39S71; by sequence model)
- Geobacter sulfurreducens (strain ATCC 51573 / DSM 12127 / PCA): rlmN, Dual-specificity RNA methyltransferase RlmN (Q74E53; by sequence model)
- Geotalea uraniireducens (strain Rf4) (Geobacter uraniireducens): rlmN, Dual-specificity RNA methyltransferase RlmN (A5GEC2; by sequence model)
- Gillisella ampelina (strain ATCC BAA-846 / DSM 112012 / S4) (Agrobacterium vitis): rlmN, Dual-specificity RNA methyltransferase RlmN (B9JU97; by sequence model)
- Gloeobacter violaceus (strain ATCC 29082 / PCC 7421): rlmN, Probable dual-specificity RNA methyltransferase RlmN (Q7NIV3; by sequence model)
- Gluconobacter oxydans (strain 621H) (Gluconobacter suboxydans): rlmN, Dual-specificity RNA methyltransferase RlmN (Q5FUA9; by sequence model)
- Granulibacter bethesdensis (strain ATCC BAA-1260 / CGDNIH1): rlmN, Dual-specificity RNA methyltransferase RlmN (Q0BV08; by sequence model)
- Haemophilus ducreyi (strain 35000HP / ATCC 700724): rlmN, Dual-specificity RNA methyltransferase RlmN (Q7VNZ4; by sequence model)
- Haemophilus influenzae (strain 86-028NP): rlmN, Dual-specificity RNA methyltransferase RlmN (Q4QNH7; by sequence model)
- Haemophilus influenzae (strain ATCC 51907 / DSM 11121 / KW20 / Rd): rlmN, Dual-specificity RNA methyltransferase RlmN (P44665; by sequence model)
- Haemophilus influenzae (strain PittEE): rlmN, Dual-specificity RNA methyltransferase RlmN (A5UAC2; by sequence model)
- Hahella chejuensis (strain KCTC 2396): rlmN, Dual-specificity RNA methyltransferase RlmN (Q2SDW1; by sequence model)
- Halalkalibacterium halodurans (strain ATCC BAA-125 / DSM 18197 / FERM 7344 / JCM 9153 / C-125) (Bacillus halodurans): rlmN, Probable dual-specificity RNA methyltransferase RlmN (Q9K9Y8; by sequence model)
- Halorhodospira halophila (strain DSM 244 / SL1) (Ectothiorhodospira halophila (strain DSM 244 / SL1)): rlmN, Dual-specificity RNA methyltransferase RlmN (A1WXZ3; by sequence model)
- Helicobacter acinonychis (strain Sheeba): rlmN, Dual-specificity RNA methyltransferase RlmN (Q17ZF6; by sequence model)
- Helicobacter hepaticus (strain ATCC 51449 / 3B1): rlmN, Dual-specificity RNA methyltransferase RlmN (Q7VGY9; by sequence model)
- Helicobacter pylori (strain ATCC 700392 / 26695) (Campylobacter pylori): rlmN, Dual-specificity RNA methyltransferase RlmN (O25970; by sequence model)
- Helicobacter pylori (strain DSM 105292 / G27): rlmN, Dual-specificity RNA methyltransferase RlmN (B5Z947; by sequence model)
- Helicobacter pylori (strain HPAG1): rlmN, Dual-specificity RNA methyltransferase RlmN (Q1CRK2; by sequence model)
- Helicobacter pylori (strain J99 / ATCC 700824) (Campylobacter pylori J99): rlmN, Dual-specificity RNA methyltransferase RlmN (Q9ZJI4; by sequence model)
- Helicobacter pylori (strain P12): rlmN, Dual-specificity RNA methyltransferase RlmN (B6JNS0; by sequence model)
- Helicobacter pylori (strain Shi470): rlmN, Dual-specificity RNA methyltransferase RlmN (B2UVG6; by sequence model)
- Heliobacterium modesticaldum (strain ATCC 51547 / Ice1): rlmN, Probable dual-specificity RNA methyltransferase RlmN (B0TGT1; by sequence model)
- Herminiimonas arsenicoxydans: rlmN, Dual-specificity RNA methyltransferase RlmN (A4G4J9; by sequence model)
- Herpetosiphon aurantiacus (strain ATCC 23779 / DSM 785 / 114-95): rlmN, Probable dual-specificity RNA methyltransferase RlmN (A9AY55; by sequence model)
- Histophilus somni (strain 129Pt) (Haemophilus somnus): rlmN, Dual-specificity RNA methyltransferase RlmN (Q0I3U8; by sequence model)
- Histophilus somni (strain 2336) (Haemophilus somnus): rlmN, Dual-specificity RNA methyltransferase RlmN (B0UWR0; by sequence model)
- Hydrogenovibrio crunogenus (strain DSM 25203 / XCL-2) (Thiomicrospira crunogena): rlmN, Dual-specificity RNA methyltransferase RlmN (Q31I07; by sequence model)
- Hyphomonas neptunium (strain ATCC 15444): rlmN, Dual-specificity RNA methyltransferase RlmN (Q0BWY9; by sequence model)
- Idiomarina loihiensis (strain ATCC BAA-735 / DSM 15497 / L2-TR): rlmN, Dual-specificity RNA methyltransferase RlmN (Q5QYC0; by sequence model)
- Jannaschia sp. (strain CCS1): rlmN, Dual-specificity RNA methyltransferase RlmN (Q28VS6; by sequence model)
- Janthinobacterium sp. (strain Marseille) (Minibacterium massiliensis): rlmN, Dual-specificity RNA methyltransferase RlmN (A6SZX3; by sequence model)
- Kineococcus radiotolerans (strain ATCC BAA-149 / DSM 14245 / SRS30216): rlmN, Probable dual-specificity RNA methyltransferase RlmN (A6W7W9; by sequence model)
- Klebsiella pneumoniae subsp. pneumoniae (strain ATCC 700721 / MGH 78578): rlmN, Dual-specificity RNA methyltransferase RlmN (A6TCD6; by sequence model)
- Klebsiella variicola (strain 342) (Klebsiella pneumoniae): rlmN, Dual-specificity RNA methyltransferase RlmN (B5XNL2; by sequence model)
- Kocuria rhizophila (strain ATCC 9341 / DSM 348 / NBRC 103217 / DC2201): rlmN, Probable dual-specificity RNA methyltransferase RlmN (B2GJ15; by sequence model)
- Koribacter versatilis (strain Ellin345): rlmN, Probable dual-specificity RNA methyltransferase RlmN (Q1IRD1; by sequence model)
- Lachnoclostridium phytofermentans (strain ATCC 700394 / DSM 18823 / ISDg) (Clostridium phytofermentans): rlmN, Probable dual-specificity RNA methyltransferase RlmN (A9KM95; by sequence model)
- Lachnospira eligens (strain ATCC 27750 / DSM 3376 / VPI C15-48 / C15-B4) (Eubacterium eligens): rlmN, Probable dual-specificity RNA methyltransferase RlmN (C4Z523; by sequence model)
- Lactococcus lactis subsp. cremoris (strain MG1363): rlmN, Probable dual-specificity RNA methyltransferase RlmN (A2RHR3; by sequence model)
- Lactococcus lactis subsp. cremoris (strain SK11): rlmN, Probable dual-specificity RNA methyltransferase RlmN (Q032R6; by sequence model)
- Lactococcus lactis subsp. lactis (strain IL1403) (Streptococcus lactis): rlmN, Probable dual-specificity RNA methyltransferase RlmN (Q9CJ27; by sequence model)
- Laribacter hongkongensis (strain HLHK9): rlmN, Dual-specificity RNA methyltransferase RlmN (C1DD41; by sequence model)
- Lawsonia intracellularis (strain PHE/MN1-00): rlmN, Dual-specificity RNA methyltransferase RlmN (Q1MQJ3; by sequence model)
- Legionella pneumophila (strain Corby): rlmN, Dual-specificity RNA methyltransferase RlmN (A5IC42; by sequence model)
- Legionella pneumophila (strain Lens): rlmN, Dual-specificity RNA methyltransferase RlmN (Q5WWH4; by sequence model)
- Legionella pneumophila (strain Paris): rlmN, Dual-specificity RNA methyltransferase RlmN (Q5X516; by sequence model)
- Legionella pneumophila subsp. pneumophila (strain Philadelphia 1 / ATCC 33152 / DSM 7513): rlmN, Dual-specificity RNA methyltransferase RlmN (Q5ZV93; by sequence model)
- Leptospira biflexa serovar Patoc (strain Patoc 1 / ATCC 23582 / Paris): rlmN, Probable dual-specificity RNA methyltransferase RlmN (B0SPQ8; by sequence model)
- Leptospira biflexa serovar Patoc (strain Patoc 1 / Ames): rlmN, Probable dual-specificity RNA methyltransferase RlmN (B0SGA8; by sequence model)
- Leptospira borgpetersenii serovar Hardjo-bovis (strain JB197): rlmN, Probable dual-specificity RNA methyltransferase RlmN (Q04UG1; by sequence model)
- Leptospira borgpetersenii serovar Hardjo-bovis (strain L550): rlmN, Probable dual-specificity RNA methyltransferase RlmN (Q04Z14; by sequence model)
- Leptospira interrogans serogroup Icterohaemorrhagiae serovar Lai (strain 56601): rlmN, Probable dual-specificity RNA methyltransferase RlmN (Q8F7V1; by sequence model)
- Leptospira interrogans serogroup Icterohaemorrhagiae serovar copenhageni (strain Fiocruz L1-130): rlmN, Probable dual-specificity RNA methyltransferase RlmN (Q72NP7; by sequence model)
- Leptothrix cholodnii (strain ATCC 51168 / LMG 8142 / SP-6) (Leptothrix discophora (strain SP-6)): rlmN, Dual-specificity RNA methyltransferase RlmN (B1XXL6; by sequence model)
- Listeria innocua serovar 6a (strain ATCC BAA-680 / CLIP 11262): rlmN, Probable dual-specificity RNA methyltransferase RlmN (Q92EH6; by sequence model)
- Listeria monocytogenes serotype 4a (strain HCC23): rlmN, Probable dual-specificity RNA methyltransferase RlmN (B8DCJ5; by sequence model)
- Listeria monocytogenes serotype 4b (strain CLIP80459): rlmN, Probable dual-specificity RNA methyltransferase RlmN (C1KZZ3; by sequence model)
- Listeria monocytogenes serotype 4b (strain F2365): rlmN, Probable dual-specificity RNA methyltransferase RlmN (Q723G9; by sequence model)
- Listeria monocytogenes serovar 1/2a (strain ATCC BAA-679 / EGD-e): rlmN, Probable dual-specificity RNA methyltransferase RlmN (Q8Y9P2; by sequence model)
- Listeria welshimeri serovar 6b (strain ATCC 35897 / DSM 20650 / CCUG 15529 / CIP 8149 / NCTC 11857 / SLCC 5334 / V8): rlmN, Probable dual-specificity RNA methyltransferase RlmN (A0AFT6; by sequence model)
- Lysinibacillus sphaericus (strain C3-41): rlmN, Probable dual-specificity RNA methyltransferase RlmN (B1HQE6; by sequence model)
- Magnetococcus marinus (strain ATCC BAA-1437 / JCM 17883 / MC-1): rlmN, Dual-specificity RNA methyltransferase RlmN (A0LBZ1; by sequence model)
- Malacoplasma penetrans (strain HF-2) (Mycoplasma penetrans): rlmN, Probable dual-specificity RNA methyltransferase RlmN (Q8EVK0; by sequence model)
- Mannheimia succiniciproducens (strain KCTC 0769BP / MBEL55E): rlmN, Dual-specificity RNA methyltransferase RlmN (Q65R87; by sequence model)
- Maricaulis maris (strain MCS10) (Caulobacter maris): rlmN, Dual-specificity RNA methyltransferase RlmN (Q0ATR3; by sequence model)
- Marinobacter nauticus (strain ATCC 700491 / DSM 11845 / VT8) (Marinobacter aquaeolei): rlmN, Dual-specificity RNA methyltransferase RlmN (A1TZP7; by sequence model)
- Marinomonas sp. (strain MWYL1): rlmN, Dual-specificity RNA methyltransferase RlmN (A6VV03; by sequence model)
- Mesorhizobium japonicum (strain LMG 29417 / CECT 9101 / MAFF 303099) (Mesorhizobium loti (strain MAFF 303099)): rlmN, Dual-specificity RNA methyltransferase RlmN (Q98E86; by sequence model)
- Methylibium petroleiphilum (strain ATCC BAA-1232 / LMG 22953 / PM1): rlmN, Dual-specificity RNA methyltransferase RlmN (A2SHB8; by sequence model)
- Methylobacillus flagellatus (strain ATCC 51484 / DSM 6875 / VKM B-1610 / KT): rlmN, Dual-specificity RNA methyltransferase RlmN (Q1H0U6; by sequence model)
- Methylobacterium radiotolerans (strain ATCC 27329 / DSM 1819 / JCM 2831 / NBRC 15690 / NCIMB 10815 / 0-1): rlmN, Dual-specificity RNA methyltransferase RlmN (B1M1U6; by sequence model)
- Methylobacterium sp. (strain 4-46): rlmN, Dual-specificity RNA methyltransferase RlmN (B0UQR1; by sequence model)
- Methylocella silvestris (strain DSM 15510 / CIP 108128 / LMG 27833 / NCIMB 13906 / BL2): rlmN, Dual-specificity RNA methyltransferase RlmN (B8EIR0; by sequence model)
- Methylococcus capsulatus (strain ATCC 33009 / NCIMB 11132 / Bath): rlmN, Dual-specificity RNA methyltransferase RlmN (Q603C0; by sequence model)
- Methylorubrum extorquens (strain PA1) (Methylobacterium extorquens): rlmN, Dual-specificity RNA methyltransferase RlmN (A9W383; by sequence model)
- Methylorubrum populi (strain ATCC BAA-705 / NCIMB 13946 / BJ001) (Methylobacterium populi): rlmN, Dual-specificity RNA methyltransferase RlmN (B1ZG98; by sequence model)
- Microcystis aeruginosa (strain NIES-843 / IAM M-2473): rlmN, Probable dual-specificity RNA methyltransferase RlmN (B0JT33; by sequence model)
- Moorella thermoacetica (strain ATCC 39073 / JCM 9320): rlmN, Probable dual-specificity RNA methyltransferase RlmN (Q2RK16; by sequence model)
- Mycobacterium bovis (strain ATCC BAA-935 / AF2122/97): rlmN, Probable dual-specificity RNA methyltransferase RlmN (P0A645; by sequence model)
- Mycobacterium bovis (strain BCG / Pasteur 1173P2): rlmN, Probable dual-specificity RNA methyltransferase RlmN (A1KMM4; by sequence model)
- Mycobacterium bovis (strain BCG / Tokyo 172 / ATCC 35737 / TMC 1019): rlmN, Probable dual-specificity RNA methyltransferase RlmN (C1AFZ5; by sequence model)
- Mycobacterium marinum (strain ATCC BAA-535 / M): rlmN, Probable dual-specificity RNA methyltransferase RlmN (B2HJP3; by sequence model)
- Mycobacterium sp. (strain JLS): rlmN, Probable dual-specificity RNA methyltransferase RlmN (A3PXZ7; by sequence model)
- Mycobacterium sp. (strain KMS): rlmN, Probable dual-specificity RNA methyltransferase RlmN (A1UEJ3; by sequence model)
- Mycobacterium sp. (strain MCS): rlmN, Probable dual-specificity RNA methyltransferase RlmN (Q1BAG9; by sequence model)
- Mycobacterium tuberculosis (strain ATCC 25177 / H37Ra): rlmN, Probable dual-specificity RNA methyltransferase RlmN (A5U6N5; by sequence model)
- Mycobacterium tuberculosis (strain ATCC 25618 / H37Rv): rlmN, Probable dual-specificity RNA methyltransferase RlmN (P9WH15; by sequence model)
- Mycobacterium tuberculosis (strain CDC 1551 / Oshkosh): rlmN, Probable dual-specificity RNA methyltransferase RlmN (P9WH14; by sequence model)
- Mycobacterium ulcerans (strain Agy99): rlmN, Probable dual-specificity RNA methyltransferase RlmN (A0PQ89; by sequence model)
- Mycolicibacterium gilvum (strain PYR-GCK) (Mycobacterium gilvum (strain PYR-GCK)): rlmN, Probable dual-specificity RNA methyltransferase RlmN (A4TC75; by sequence model)
- Mycolicibacterium paratuberculosis (strain ATCC BAA-968 / K-10) (Mycobacterium paratuberculosis): rlmN, Probable dual-specificity RNA methyltransferase RlmN (Q73VR8; by sequence model)
- Mycolicibacterium smegmatis (strain ATCC 700084 / mc(2)155) (Mycobacterium smegmatis): rlmN, Probable dual-specificity RNA methyltransferase RlmN (A0QVE4; by sequence model)
- Mycolicibacterium vanbaalenii (strain DSM 7251 / JCM 13017 / BCRC 16820 / KCTC 9966 / NRRL B-24157 / PYR-1) (Mycobacterium vanbaalenii): rlmN, Probable dual-specificity RNA methyltransferase RlmN (A1T787; by sequence model)
- Myxococcus xanthus (strain DK1622): rlmN2, Dual-specificity RNA methyltransferase RlmN 2 (Q1D6I6; by sequence model); rlmN1, Dual-specificity RNA methyltransferase RlmN 1 (Q1DCU1; by sequence model)
- Natranaerobius thermophilus (strain ATCC BAA-1301 / DSM 18059 / JW/NM-WN-LF): rlmN, Probable dual-specificity RNA methyltransferase RlmN (B2A2K6; by sequence model)
- Nautilia profundicola (strain ATCC BAA-1463 / DSM 18972 / AmH): rlmN, Dual-specificity RNA methyltransferase RlmN (B9L721; by sequence model)
- Neisseria gonorrhoeae (strain ATCC 700825 / FA 1090): rlmN, Dual-specificity RNA methyltransferase RlmN (Q5F911; by sequence model)
- Neisseria gonorrhoeae (strain NCCP11945): rlmN, Dual-specificity RNA methyltransferase RlmN (B4RMG2; by sequence model)
- Neisseria meningitidis serogroup A / serotype 4A (strain DSM 15465 / Z2491): rlmN, Dual-specificity RNA methyltransferase RlmN (A1ISB3; by sequence model)
- Neisseria meningitidis serogroup B (strain ATCC BAA-335 / MC58): rlmN, Dual-specificity RNA methyltransferase RlmN (Q9JZ42; by sequence model)
- Neisseria meningitidis serogroup C (strain 053442): rlmN, Dual-specificity RNA methyltransferase RlmN (A9LZN6; by sequence model)
- Neisseria meningitidis serogroup C / serotype 2a (strain ATCC 700532 / DSM 15464 / FAM18): rlmN, Dual-specificity RNA methyltransferase RlmN (A1KUD6; by sequence model)
- Nitratidesulfovibrio vulgaris (strain ATCC 29579 / DSM 644 / CCUG 34227 / NCIMB 8303 / VKM B-1760 / Hildenborough) (Desulfovibrio vulgaris): rlmN, Dual-specificity RNA methyltransferase RlmN (Q727F1; by sequence model)
- Nitratidesulfovibrio vulgaris (strain DP4) (Desulfovibrio vulgaris): rlmN, Dual-specificity RNA methyltransferase RlmN (A1VAL8; by sequence model)
- Nitratidesulfovibrio vulgaris (strain DSM 19637 / Miyazaki F) (Desulfovibrio vulgaris): rlmN, Dual-specificity RNA methyltransferase RlmN (B8DRU2; by sequence model)
- Nitratiruptor sp. (strain SB155-2): rlmN, Dual-specificity RNA methyltransferase RlmN (A6Q115; by sequence model)
- Nitrobacter hamburgensis (strain DSM 10229 / NCIMB 13809 / X14): rlmN, Dual-specificity RNA methyltransferase RlmN (Q1QHE3; by sequence model)
- Nitrobacter winogradskyi (strain ATCC 25391 / DSM 10237 / CIP 104748 / NCIMB 11846 / Nb-255): rlmN, Dual-specificity RNA methyltransferase RlmN (Q3SNT2; by sequence model)
- Nitrosococcus oceani (strain ATCC 19707 / BCRC 17464 / JCM 30415 / NCIMB 11848 / C-107): rlmN, Dual-specificity RNA methyltransferase RlmN (Q3JCN4; by sequence model)
- Nitrosomonas europaea (strain ATCC 19718 / CIP 103999 / KCTC 2705 / NBRC 14298): rlmN, Dual-specificity RNA methyltransferase RlmN (Q82XV4; by sequence model)
- Nitrosomonas eutropha (strain DSM 101675 / C91 / Nm57): rlmN, Dual-specificity RNA methyltransferase RlmN (Q0AE39; by sequence model)
- Nitrosopumilus maritimus (strain SCM1): rlmN, Ribosomal RNA large subunit methyltransferase N (A9A3L9; by sequence model)
- Nitrosospira multiformis (strain ATCC 25196 / NCIMB 11849 / C 71): rlmN, Dual-specificity RNA methyltransferase RlmN (Q2Y6F3; by sequence model)
- Nocardia farcinica (strain IFM 10152): rlmN, Probable dual-specificity RNA methyltransferase RlmN (Q5YS67; by sequence model)
- Nocardioides sp. (strain ATCC BAA-499 / JS614): rlmN, Probable dual-specificity RNA methyltransferase RlmN (A1SLQ4; by sequence model)
- Nostoc punctiforme (strain ATCC 29133 / PCC 73102): rlmN, Probable dual-specificity RNA methyltransferase RlmN (B2J6D0; by sequence model)
- Nostoc sp. (strain PCC 7120 / SAG 25.82 / UTEX 2576): rlmN, Probable dual-specificity RNA methyltransferase RlmN (Q8YZV0; by sequence model)
- Novosphingobium aromaticivorans (strain ATCC 700278 / DSM 12444 / CCUG 56034 / CIP 105152 / NBRC 16084 / F199): rlmN, Dual-specificity RNA methyltransferase RlmN (Q2G8E3; by sequence model)
- Oceanobacillus iheyensis (strain DSM 14371 / CIP 107618 / JCM 11309 / KCTC 3954 / HTE831): rlmN, Probable dual-specificity RNA methyltransferase RlmN (Q8ELW7; by sequence model)
- Oleidesulfovibrio alaskensis (strain ATCC BAA-1058 / DSM 17464 / G20) (Desulfovibrio alaskensis): rlmN, Dual-specificity RNA methyltransferase RlmN (Q30X35; by sequence model)
- Opitutus terrae (strain DSM 11246 / JCM 15787 / PB90-1): rlmN1, Probable dual-specificity RNA methyltransferase RlmN 1 (B1ZQZ5; by sequence model); rlmN2, Probable dual-specificity RNA methyltransferase RlmN 2 (B1ZVM5; by sequence model); rlmN3, Probable dual-specificity RNA methyltransferase RlmN 3 (B2A0B9; by sequence model)
- Parabacteroides distasonis (strain ATCC 8503 / DSM 20701 / CIP 104284 / JCM 5825 / NCTC 11152): rlmN, Probable dual-specificity RNA methyltransferase RlmN (A6L8G0; by sequence model)
- Paraburkholderia phymatum (strain DSM 17167 / CIP 108236 / LMG 21445 / STM815) (Burkholderia phymatum): rlmN, Dual-specificity RNA methyltransferase RlmN (B2JIV3; by sequence model)
- Paraburkholderia phytofirmans (strain DSM 17436 / LMG 22146 / PsJN) (Burkholderia phytofirmans): rlmN, Dual-specificity RNA methyltransferase RlmN (B2SXT2; by sequence model)
- Paraburkholderia xenovorans (strain LB400): rlmN, Dual-specificity RNA methyltransferase RlmN (Q13X26; by sequence model)
- Paracidovorax citrulli (strain AAC00-1) (Acidovorax citrulli): rlmN, Dual-specificity RNA methyltransferase RlmN (A1TM24; by sequence model)
- Paracoccus denitrificans (strain Pd 1222): rlmN, Dual-specificity RNA methyltransferase RlmN (A1B4Z8; by sequence model)
- Parafrankia sp. (strain EAN1pec): rlmN, Probable dual-specificity RNA methyltransferase RlmN (A8L6D8; by sequence model)
- Paramagnetospirillum magneticum (strain ATCC 700264 / AMB-1) (Magnetospirillum magneticum): rlmN, Dual-specificity RNA methyltransferase RlmN (Q2W897; by sequence model)
- Parasynechococcus marenigrum (strain WH8102): rlmN, Probable dual-specificity RNA methyltransferase RlmN (Q7U8K0; by sequence model)
- Parvibaculum lavamentivorans (strain DS-1 / DSM 13023 / NCIMB 13966): rlmN, Dual-specificity RNA methyltransferase RlmN (A7HSW7; by sequence model)
- Pasteurella multocida (strain Pm70): rlmN, Dual-specificity RNA methyltransferase RlmN (Q9CJJ8; by sequence model)
- Pectobacterium atrosepticum (strain SCRI 1043 / ATCC BAA-672) (Erwinia carotovora subsp. atroseptica): rlmN, Dual-specificity RNA methyltransferase RlmN (Q6D273; by sequence model)
- Pelobacter propionicus (strain DSM 2379 / NBRC 103807 / OttBd1): rlmN, Dual-specificity RNA methyltransferase RlmN (A1AL40; by sequence model)
- Pelodictyon phaeoclathratiforme (strain DSM 5477 / BU-1): rlmN, Probable dual-specificity RNA methyltransferase RlmN (B4SA62; by sequence model)
- Pelotomaculum thermopropionicum (strain DSM 13744 / JCM 10971 / SI): rlmN, Probable dual-specificity RNA methyltransferase RlmN (A5D1B6; by sequence model)
- Petrotoga mobilis (strain DSM 10674 / SJ95): rlmN, Probable dual-specificity RNA methyltransferase RlmN (A9BIC0; by sequence model)
- Phenylobacterium zucineum (strain HLK1): rlmN, Dual-specificity RNA methyltransferase RlmN (B4RCA4; by sequence model)
- Phocaeicola vulgatus (strain ATCC 8482 / DSM 1447 / JCM 5826 / CCUG 4940 / NBRC 14291 / NCTC 11154) (Bacteroides vulgatus): rlmN, Probable dual-specificity RNA methyltransferase RlmN (A6L3I9; by sequence model)
- Photobacterium profundum (strain SS9): rlmN, Dual-specificity RNA methyltransferase RlmN (Q6LU52; by sequence model)
- Photorhabdus laumondii subsp. laumondii (strain DSM 15139 / CIP 105565 / TT01) (Photorhabdus luminescens subsp. laumondii): rlmN, Dual-specificity RNA methyltransferase RlmN (Q7N709; by sequence model)
- Picosynechococcus sp. (strain ATCC 27264 / PCC 7002 / PR-6) (Agmenellum quadruplicatum): rlmN, Probable dual-specificity RNA methyltransferase RlmN (B1XQH8; by sequence model)
- Polaromonas naphthalenivorans (strain CJ2): rlmN, Dual-specificity RNA methyltransferase RlmN (A1VNF1; by sequence model)
- Polaromonas sp. (strain JS666 / ATCC BAA-500): rlmN, Dual-specificity RNA methyltransferase RlmN (Q12AB5; by sequence model)
- Polynucleobacter asymbioticus (strain DSM 18221 / CIP 109841 / QLW-P1DMWA-1) (Polynucleobacter necessarius subsp. asymbioticus): rlmN, Dual-specificity RNA methyltransferase RlmN (A4SYE2; by sequence model)
- Porphyromonas gingivalis (strain ATCC 33277 / DSM 20709 / CIP 103683 / JCM 12257 / NCTC 11834 / 2561): rlmN, Probable dual-specificity RNA methyltransferase RlmN (B2RMI0; by sequence model)
- Porphyromonas gingivalis (strain ATCC BAA-308 / W83): rlmN, Probable dual-specificity RNA methyltransferase RlmN (Q7MTB0; by sequence model)
- Prochlorococcus marinus (strain AS9601): rlmN, Probable dual-specificity RNA methyltransferase RlmN (A2BT57; by sequence model)
- Prochlorococcus marinus (strain MIT 9211): rlmN, Probable dual-specificity RNA methyltransferase RlmN (A9BCH2; by sequence model)
- Prochlorococcus marinus (strain MIT 9215): rlmN, Probable dual-specificity RNA methyltransferase RlmN (A8G6Y2; by sequence model)
- Prochlorococcus marinus (strain MIT 9301): rlmN, Probable dual-specificity RNA methyltransferase RlmN (A3PEX0; by sequence model)
- Prochlorococcus marinus (strain MIT 9303): rlmN, Probable dual-specificity RNA methyltransferase RlmN (A2C6T3; by sequence model)
- Prochlorococcus marinus (strain MIT 9312): rlmN, Probable dual-specificity RNA methyltransferase RlmN (Q318R1; by sequence model)
- Prochlorococcus marinus (strain MIT 9313): rlmN, Probable dual-specificity RNA methyltransferase RlmN (Q7V5P5; by sequence model)
- Prochlorococcus marinus (strain MIT 9515): rlmN, Probable dual-specificity RNA methyltransferase RlmN (A2BYK7; by sequence model)
- Prochlorococcus marinus (strain NATL1A): rlmN, Probable dual-specificity RNA methyltransferase RlmN (A2C4M8; by sequence model)
- Prochlorococcus marinus (strain NATL2A): rlmN, Probable dual-specificity RNA methyltransferase RlmN (Q46J26; by sequence model)
- Prochlorococcus marinus (strain SARG / CCMP1375 / SS120): rlmN, Probable dual-specificity RNA methyltransferase RlmN (Q7VA32; by sequence model)
- Prochlorococcus marinus subsp. pastoris (strain CCMP1986 / NIES-2087 / MED4): rlmN, Probable dual-specificity RNA methyltransferase RlmN (Q7V010; by sequence model)
- Prosthecochloris aestuarii (strain DSM 271 / SK 413): rlmN, Probable dual-specificity RNA methyltransferase RlmN (B4S808; by sequence model)
- Proteus mirabilis (strain HI4320): rlmN, Dual-specificity RNA methyltransferase RlmN (B4EZT6; by sequence model)
- Protochlamydia amoebophila (strain UWE25): rlmN2, Probable dual-specificity RNA methyltransferase RlmN 2 (Q6MDD0; by sequence model); rlmN1, Probable dual-specificity RNA methyltransferase RlmN 1 (Q6MED6; by sequence model)
- Pseudoalteromonas atlantica (strain T6c / ATCC BAA-1087): rlmN, Dual-specificity RNA methyltransferase RlmN (Q15R53; by sequence model)
- Pseudoalteromonas translucida (strain TAC 125): rlmN, Dual-specificity RNA methyltransferase RlmN (Q3ID16; by sequence model)
- Pseudomonas aeruginosa (strain ATCC 15692 / DSM 22644 / CIP 104116 / JCM 14847 / LMG 12228 / 1C / PRS 101 / PAO1): rlmN, Dual-specificity RNA methyltransferase RlmN (Q51385; by sequence model)
- Pseudomonas aeruginosa (strain UCBPP-PA14): rlmN, Dual-specificity RNA methyltransferase RlmN (Q02RW0; by sequence model)
- Pseudomonas entomophila (strain DSM 28517 / CCUG 61470 / CECT 7985 / L48): rlmN, Dual-specificity RNA methyltransferase RlmN (Q1IEI4; by sequence model)
- Pseudomonas fluorescens (strain ATCC BAA-477 / NRRL B-23932 / Pf-5): rlmN, Dual-specificity RNA methyltransferase RlmN (Q4K6U6; by sequence model)
- Pseudomonas fluorescens (strain Pf0-1): rlmN, Dual-specificity RNA methyltransferase RlmN (Q3K7B3; by sequence model)
- Pseudomonas fluorescens (strain SBW25): rlmN, Dual-specificity RNA methyltransferase RlmN (C3K1L7; by sequence model)
- Pseudomonas paraeruginosa (strain DSM 24068 / PA7) (Pseudomonas aeruginosa (strain PA7)): rlmN, Dual-specificity RNA methyltransferase RlmN (A6V0V7; by sequence model)
- Pseudomonas putida (strain ATCC 47054 / DSM 6125 / CFBP 8728 / NCIMB 11950 / KT2440): rlmN, Dual-specificity RNA methyltransferase RlmN (Q88PK0; by sequence model)
- Pseudomonas putida (strain ATCC 700007 / DSM 6899 / JCM 31910 / BCRC 17059 / LMG 24140 / F1): rlmN, Dual-specificity RNA methyltransferase RlmN (A5VYT2; by sequence model)
- Pseudomonas putida (strain GB-1): rlmN, Dual-specificity RNA methyltransferase RlmN (B0KPI4; by sequence model)
- Pseudomonas putida (strain W619): rlmN, Dual-specificity RNA methyltransferase RlmN (B1JDQ5; by sequence model)
- Pseudomonas savastanoi pv. phaseolicola (strain 1448A / Race 6) (Pseudomonas syringae pv. phaseolicola (strain 1448A / Race 6)): rlmN, Dual-specificity RNA methyltransferase RlmN (Q48LZ7; by sequence model)
